Tretinoin
Coturnix, Comparative Toxicogenomics Database, MeSH D014212

Tretinoin affects the expression of mRNA:
- CYP26A1, CYP26B1, CYP26C1 (PMID 16054125)
